Glycolysis in Lactococcus lactis subsp. cremoris (strain SK11)

Class: Carbohydrate degradation

Sub-pathway: D-glyceraldehyde 3-phosphate and glycerone phosphate from D-glucose
Step 2 of 4: Glucose-6-phosphate isomerase, gene pgi (LACR_2470), UniProt Q02VW5, EC 5.3.1.9
  alpha-D-glucose 6-phosphate = beta-D-fructose 6-phosphate [RHEA:11816]
  Location: Cytoplasm
  Function: Catalyzes the reversible isomerization of glucose-6-phosphate to fructose-6-phosphate.
  Evidence for the pathway: by sequence model
Step 3 of 4: ATP-dependent 6-phosphofructokinase, gene pfkA (LACR_1457), UniProt Q02YK5, EC 2.7.1.11
  beta-D-fructose 6-phosphate + ATP = beta-D-fructose 1,6-bisphosphate + ADP + H(+) [RHEA:16109]
  Cofactors: Mg(2+)
  Regulation: Allosterically activated by ADP and other diphosphonucleosides, and allosterically inhibited by phosphoenolpyruvate.
  Location: Cytoplasm
  Function: Catalyzes the phosphorylation of D-fructose 6-phosphate to fructose 1,6-bisphosphate by ATP, the first committing step of glycolysis.
  Evidence for the pathway: by sequence model

Sub-pathway: D-glyceraldehyde 3-phosphate from glycerone phosphate
Step 1 of 1: Triosephosphate isomerase, gene tpiA (LACR_1244), UniProt Q02Z48, EC 5.3.1.1
  D-glyceraldehyde 3-phosphate = dihydroxyacetone phosphate [RHEA:18585]
  Location: Cytoplasm
  Evidence for the pathway: by sequence model

Sub-pathway: pyruvate from D-glyceraldehyde 3-phosphate
Step 2 of 5: Phosphoglycerate kinase, gene pgk (LACR_0248), UniProt Q032K6, EC 2.7.2.3
  (2R)-3-phosphoglycerate + ATP = (2R)-3-phospho-glyceroyl phosphate + ADP [RHEA:14801]
  Location: Cytoplasm
  Evidence for the pathway: by sequence model
Step 3 of 5: 2,3-bisphosphoglycerate-dependent phosphoglycerate mutase, gene gpmA (LACR_0382), UniProt Q031Y3, EC 5.4.2.11
  (2R)-2-phosphoglycerate = (2R)-3-phosphoglycerate [RHEA:15901]
  Function: Catalyzes the interconversion of 2-phosphoglycerate and 3-phosphoglycerate.
  Evidence for the pathway: by sequence model
Step 4 of 5: Enolase 1, gene eno1 (LACR_0283), UniProt Q032H8, EC 4.2.1.11
  (2R)-2-phosphoglycerate = phosphoenolpyruvate + H2O [RHEA:10164]
  Cofactors: Mg(2+)
  Location: Cytoplasm. Secreted. Cell surface
  Function: Catalyzes the reversible conversion of 2-phosphoglycerate (2-PG) into phosphoenolpyruvate (PEP). It is essential for the degradation of carbohydrates via glycolysis.
  Evidence for the pathway: by sequence model
Step 4 of 5: Enolase 2, gene eno2 (LACR_0668), UniProt Q030Y9, EC 4.2.1.11
  (2R)-2-phosphoglycerate = phosphoenolpyruvate + H2O [RHEA:10164]
  Cofactors: Mg(2+)
  Location: Cytoplasm. Secreted. Cell surface
  Function: Catalyzes the reversible conversion of 2-phosphoglycerate (2-PG) into phosphoenolpyruvate (PEP). It is essential for the degradation of carbohydrates via glycolysis.
  Evidence for the pathway: by sequence model
